Relations of Homo sapiens ABCA7 in Comparative Toxicogenomics Database, through Pathway Commons

ABCA7 is affected by Docetaxel [PMID 19944135]; FR900359 [PMID 37730182]; Selenium [PMID 19244175]; acrylamide [PMID 32763439]; all-trans-retinoic acid [PMID 23724009, 33167477]; aristolochic acid A [PMID 33212167]; bisphenol A [PMID 22574217]; cisplatin [PMID 27392435]; copper(II) sulfate [PMID 18579281, 19549813]; diuron [PMID 35967413]; doxorubicin [PMID 29803840]; ethyl methanesulfonate [PMID 23649840]; maleic acid [PMID 28392987]; ozone [PMID 35430440]; paclitaxel [PMID 20737486]; quercetin [PMID 21632981]; sodium arsenite [PMID 34032870]; sulforaphane [PMID 31838189]; testosterone [PMID 33359661]; testosterone enanthate [PMID 17440010]; trichostatin A [PMID 28542535]; valproic acid [PMID 29154799]; zidovudine [PMID 24292225].